CD72 (CD72 molecule)
Signalling relations curated in SPIKE. Organism: Homo sapiens.

- Upstream: PTPN6 inhibits (-) CD72 by dephosphorylation [Wu 1998, PMID 9740800]
- Interacts with: BLNK (IP) [PMID 16189514]; CD72 [PMID 9590210]; CD72 [PMID 9590210]; GRB2 (IP) [PMID 10706702, 16189514]; CD5 (Y2H) [PMID 17145710]; PTPN6 (IP) [PMID 11356834, 16189514]